EC 1.3.1.84: acrylyl-CoA reductase (NADPH) (BRENDA)
Synonyms: Acr, acryloyl-CoA reductase, acryloyl-CoA reductase (NADPH), acryloyl-coenzyme A reductase, acrylyl-CoA reductase, acrylyl-coenzyme A reductase, AcuI, Msed_1426, NADPH-dependent acryloyl-CoA reductase activity, NADPH-dependent acrylyl-CoA reductase, RSP_1434, SPO1914, SPO_1914, yhdH
BRENDA pathways: CO2 fixation in Crenarchaeota; alanine metabolism
KEGG pathways: Microbial metabolism in diverse environments; Propanoate metabolism
MetaCyc pathways: 3-hydroxypropanoate cycle; 3-hydroxypropanoate/4-hydroxybutanate cycle; acrylate degradation II; glyoxylate assimilation; pyruvate fermentation to propanoate II (acrylate pathway)

Teufel, R.; Kung, J.; Kockelkorn, D.; Alber, B.; Fuchs, G. 3-Hydroxypropionyl-coenzyme A dehydratase and acryloyl-coenzyme A reductase, enzymes of the autotrophic 3-hydroxypropionate/4-hydroxybutyrate cycle in the Sulfolobales (2009), J. Bacteriol., 191, 4572-4581.
Organisms: Metallosphaera sedula, Sulfurisphaera tokodaii
Protein: STK_04800 (Q975C8) [Sulfurisphaera tokodaii]
Substrates and products: acryloyl-CoA + NADPH + H+ -> propanoyl-CoA + NADP+ [Sulfurisphaera tokodaii]; acrylyl-CoA + NADPH + H+ -> propanoyl-CoA + NADP+ [Metallosphaera sedula]; no substrate: NADH, crotonyl-CoA [Sulfurisphaera tokodaii]
Cofactors: NADPH (no cofactor: NADH) [Sulfurisphaera tokodaii]
Metals and ions: Zn2+ (presence of 0.8 mol Zn2+ per mol of monomer, addition of Zn2+ is not stimulatory) [Sulfurisphaera tokodaii]
Inhibitors (-): not inhibitory: EDTA, Zn2+, other divalent cations [Sulfurisphaera tokodaii]
KM: 0.003 mM for acryloyl-CoA (pH 6.0, 65°C) [Sulfurisphaera tokodaii]; 0.036 mM for NADPH (pH 6.0, 65°C) [Sulfurisphaera tokodaii]
kcat: 13 s-1 for NADPH (pH 6.0, 65°C) [Sulfurisphaera tokodaii]
Specific activity: 2.9 µmol/min/mg (65°C) [Metallosphaera sedula]; 18.7 µmol/min/mg (pH 6.0, 65°C) [Sulfurisphaera tokodaii]
Localisation: soluble [Sulfurisphaera tokodaii]
Subunits: x * 40000, SDS-PAGE [Metallosphaera sedula]; monomer (1 * 39000, SDS-PAGE, 1 * 38600, calculated) [Sulfurisphaera tokodaii]
Molecular weight: 38600 Da (1 * 39000, SDS-PAGE, 1 * 38600, calculated) [Sulfurisphaera tokodaii]; 39000 Da (1 * 39000, SDS-PAGE, 1 * 38600, calculated) [Sulfurisphaera tokodaii]; 40000 Da (x * 40000, SDS-PAGE) [Metallosphaera sedula]; 43000 Da (gel filtration) [Sulfurisphaera tokodaii]
pH optimum: 6 [Sulfurisphaera tokodaii]
pH range: 7.5 (half-maximal activity) [Sulfurisphaera tokodaii]
Storage: -20°C, 30% glycerol, stable for months [Sulfurisphaera tokodaii]
Names used: acryloyl-coenzyme A reductase [Metallosphaera sedula, Sulfurisphaera tokodaii]

Asao, M.; Alber, B.E. Acrylyl-coenzyme A reductase, an enzyme involved in the assimilation of 3-hydroxypropionate by Rhodobacter sphaeroides (2013), J. Bacteriol., 195, 4716-4725.
Organisms: Cereibacter sphaeroides, Cereibacter sphaeroides DSM 158, Escherichia coli, Ruegeria pomeroyi
Protein: acuI (Q3J6K9) [Cereibacter sphaeroides, Cereibacter sphaeroides DSM 158]; acuI (Q5LS56) [Ruegeria pomeroyi]
Natural substrates and products: acrylyl-CoA + NADPH + H+ -> propionyl-CoA + NADP+ [Escherichia coli, Cereibacter sphaeroides, Ruegeria pomeroyi, Cereibacter sphaeroides DSM 158]; the enzyme is highly specific for NADPH with catalytic efficiencies of more than 10fold higher for NADPH than for NADH [Escherichia coli, Cereibacter sphaeroides, Ruegeria pomeroyi, Cereibacter sphaeroides DSM 158]; the enzyme shows less than 1% activity with crotonyl-CoA, 3-hydroxypropionyl-CoA and acrylate [Escherichia coli, Cereibacter sphaeroides, Ruegeria pomeroyi, Cereibacter sphaeroides DSM 158]
Cofactors: ATP (dependent on) [Cereibacter sphaeroides]; NADPH (the enzyme is highly specific for NADPH with catalytic efficiencies of more than 10fold higher for NADPH than for NADH) [Escherichia coli, Cereibacter sphaeroides, Ruegeria pomeroyi]
Metals and ions: Mg2+ (dependent on) [Escherichia coli, Cereibacter sphaeroides, Ruegeria pomeroyi]
Activators (+): ATP [Escherichia coli]; ATP (dependent on) [Ruegeria pomeroyi]
KM: 0.0011 mM for acrylyl-CoA (at pH 7.0 and 30°C) [Escherichia coli]; 0.0015 mM for acrylyl-CoA (at pH 7.0 and 30°C) [Cereibacter sphaeroides]; 0.0028 mM for acrylyl-CoA (at pH 7.0 and 30°C) [Ruegeria pomeroyi]; 0.018 mM for NADPH (at pH 7.0 and 30°C) [Ruegeria pomeroyi]; 0.028 mM for NADPH (at pH 7.0 and 30°C) [Cereibacter sphaeroides]; 0.033 mM for NADPH (at pH 7.0 and 30°C) [Escherichia coli]
kcat: 45 s-1 for acrylyl-CoA (at pH 7.0 and 30°C) [Escherichia coli]; 60 s-1 for acrylyl-CoA (at pH 7.0 and 30°C) [Ruegeria pomeroyi]; 80 s-1 for acrylyl-CoA (at pH 7.0 and 30°C) [Cereibacter sphaeroides]
Specific activity: 12 µmol/min/mg (cell extract, at pH 7.0 and 30°C) [Escherichia coli, Cereibacter sphaeroides]; 23 µmol/min/mg (cell extract, at pH 7.0 and 30°C) [Ruegeria pomeroyi]; 72 µmol/min/mg (after 6fold purification, at pH 7.0 and 30°C) [Escherichia coli]; 98 µmol/min/mg (after 4fold purification, at pH 7.0 and 30°C) [Ruegeria pomeroyi]; 130 µmol/min/mg (after 11fold purification, at pH 7.0 and 30°C) [Cereibacter sphaeroides]
Subunits: homodimer (2 * 37000, SDS-PAGE) [Escherichia coli, Cereibacter sphaeroides, Ruegeria pomeroyi]
Molecular weight: 37000 Da (2 * 37000, SDS-PAGE) [Escherichia coli, Cereibacter sphaeroides, Ruegeria pomeroyi]; 56000 Da (gel filtration) [Escherichia coli]; 62000 Da (gel filtration) [Ruegeria pomeroyi]; 64000 Da (gel filtration) [Cereibacter sphaeroides]
Cloning: expressed in Escherichia coli Rosetta2 (DE3) cells [Escherichia coli, Cereibacter sphaeroides, Ruegeria pomeroyi]
Purification: Ni-NTA column chromatography and Superose 12 gel filtration [Escherichia coli, Cereibacter sphaeroides, Ruegeria pomeroyi]
Names used: acrylyl-CoA reductase [Escherichia coli, Cereibacter sphaeroides, Ruegeria pomeroyi]; acrylyl-coenzyme A reductase [Escherichia coli, Cereibacter sphaeroides, Ruegeria pomeroyi]; AcuI [Escherichia coli, Cereibacter sphaeroides, Ruegeria pomeroyi]

Asao, M.; Alber, B.E. Acrylyl-coenzyme A reductase, an enzyme involved in the assimilation of 3-hydroxypropionate by Rhodobacter sphaeroides (2013), J. Bacteriol., 195, 4716-4725 .
Organisms: Cereibacter sphaeroides, Escherichia coli, Ruegeria pomeroyi
Protein: acuI (Q3J6K9) [Cereibacter sphaeroides]; acuI (P26646) (substrain MG1655) [Escherichia coli]; acuI (Q5LS56) [Ruegeria pomeroyi]
Natural substrates and products: acrylyl-CoA + NADPH + H+ -> propanoyl-CoA + NADP+ [Cereibacter sphaeroides, Ruegeria pomeroyi, Escherichia coli]
Substrates and products: acrylyl-CoA + NADH + H+ -> propanoyl-CoA + NAD+ [Cereibacter sphaeroides, Ruegeria pomeroyi, Escherichia coli]; no activity with crotonyl-CoA. AcuI also does not catalyze reduction of acrylate or dehydration/reduction of 3-hydroxypropionyl-CoA [Cereibacter sphaeroides]; the enzyme shows a low but detectable activity for NADPH-dependent crotonyl-CoA reduction [Ruegeria pomeroyi, Escherichia coli]
Cofactors: the catalytic efficiency for NADPH is 10fold higher compared to NADH [Escherichia coli]; the catalytic efficiency for NADPH is about 70fold higher compared to NADH [Ruegeria pomeroyi]; the catalytic efficiency for NADPH is more than 10fold higher compared to NADH [Cereibacter sphaeroides]; NADH (low activity) [Cereibacter sphaeroides, Ruegeria pomeroyi, Escherichia coli]; NADPH (highly specific for) [Cereibacter sphaeroides, Ruegeria pomeroyi, Escherichia coli]
Metals and ions: Mg2+ (required) [Cereibacter sphaeroides, Ruegeria pomeroyi, Escherichia coli]
Activators (+): ATP (ATP-dependent) [Cereibacter sphaeroides, Ruegeria pomeroyi, Escherichia coli]
KM: Michaelis-Menten kinetics [Cereibacter sphaeroides, Ruegeria pomeroyi, Escherichia coli]; 0.0011 mM for acrylyl-CoA (pH 7.0, 30°C, recombinant His-tagged enzyme) [Escherichia coli]; 0.0015 mM for acrylyl-CoA (pH 7.0, 30°C, recombinant His-tagged enzyme) [Cereibacter sphaeroides]; 0.0028 mM for acrylyl-CoA (pH 7.0, 30°C, recombinant His-tagged enzyme) [Ruegeria pomeroyi]; 0.018 mM for NADPH (pH 7.0, 30°C, recombinant His-tagged enzyme) [Ruegeria pomeroyi]; 0.028 mM for NADPH (pH 7.0, 30°C, recombinant His-tagged enzyme) [Cereibacter sphaeroides]; 0.033 mM for NADPH (pH 7.0, 30°C, recombinant His-tagged enzyme) [Escherichia coli]
kcat: 45 s-1 for acrylyl-CoA (pH 7.0, 30°C, recombinant His-tagged enzyme) [Escherichia coli]; 60 s-1 for acrylyl-CoA (pH 7.0, 30°C, recombinant His-tagged enzyme) [Ruegeria pomeroyi]; 80 s-1 for acrylyl-CoA (pH 7.0, 30°C, recombinant His-tagged enzyme) [Cereibacter sphaeroides]
kcat/KM: 100 mM-1 s-1 for NADH (pH 7.0, 30°C, recombinant His-tagged enzyme) [Ruegeria pomeroyi]; 270 mM-1 s-1 for NADH (pH 7.0, 30°C, recombinant His-tagged enzyme) [Escherichia coli]; 420 mM-1 s-1 for NADH (pH 7.0, 30°C, recombinant His-tagged enzyme) [Cereibacter sphaeroides]; 2700 mM-1 s-1 for NADPH (pH 7.0, 30°C, recombinant His-tagged enzyme) [Escherichia coli]; 5700 mM-1 s-1 for NADPH (pH 7.0, 30°C, recombinant His-tagged enzyme) [Cereibacter sphaeroides]; 6700 mM-1 s-1 for NADPH (pH 7.0, 30°C, recombinant His-tagged enzyme) [Ruegeria pomeroyi]; 53333 mM-1 s-1 for acrylyl-CoA (pH 7.0, 30°C, recombinant His-tagged enzyme) [Cereibacter sphaeroides]
Specific activity: 72 µmol/min/mg (pH 7.0, 30°C, purified recombinant His-tagged enzyme) [Escherichia coli]; 98 µmol/min/mg (pH 7.0, 30°C, purified recombinant His-tagged enzyme) [Ruegeria pomeroyi]; 130 µmol/min/mg (pH 7.0, 30°C, purified recombinant His-tagged enzyme) [Cereibacter sphaeroides]
Function: evolution (the enzyme belongs to the the MDR012 family of the medium-chain dehydrogenase/reductase (MDR) superfamily) [Cereibacter sphaeroides, Ruegeria pomeroyi, Escherichia coli]; malfunction (the introduction of codon-optimized SPO_1914 or yhdH into a DELTAacuI::kan mutant of Rhodobacter sphaeroides on a plasmid complements 3-hydroxypropionate-dependent growth. But in their native hosts, SPO_1914 and yhdH are believed to function in the metabolism of substrates other than 3-hydroxypropionate, where acrylyl-CoA is an intermediate. Complementation of the DELTAacuI::kan mutant phenotype by crotonyl-CoA carboxylase/reductase from Rhodobacter sphaeroides is attributed to the fact that the fact that the enzyme also uses acrylyl-CoA as a substrate) [Cereibacter sphaeroides]; metabolism (enzyme SPO_1914 is believed to function in the metabolism of substrates other than 3-hydroxypropionate, where acrylyl-CoA is an intermediate) [Ruegeria pomeroyi]; metabolism (enzyme yhdH is believed to function in the metabolism of substrates other than 3-hydroxypropionate, where acrylyl-CoA is an intermediate) [Escherichia coli]; metabolism (the enzyme is part of the proposed reductive pathway for 3-hydroxypropionate assimilation by Rhodobacter sphaeroides 2.4.1, overview) [Cereibacter sphaeroides]; physiological function (the enzyme is involved in 3-hydroxypropionate assimilation via the reductive conversion to propionyl-coenzyme A (CoA). Rhodobacter sphaeroides catalyzes the NADPH-dependent acrylyl-CoA reduction to produce propionyl-CoA. Reductive conversion of 3-hydroxypropionate to propionyl-CoA is a necessary route for assimilation of this C3 compound and ultimately supplies succinyl-CoA, a precursor metabolite required for cell carbon biosynthesis) [Cereibacter sphaeroides]; physiological function (the enzyme is involved in 3-hydroxypropionate assimilation via the reductive conversion to propionyl-coenzyme A (CoA). The plasmid-encoded, codon-optimized SPO_1914 enzyme, introduced of into a DELTAacuI::kan mutant of Rhodobacter sphaeroides, complements the 3-hydroxypropionate-dependent growth of the mutant) [Ruegeria pomeroyi]; physiological function (the enzyme is involved in 3-hydroxypropionate assimilation via the reductive conversion to propionyl-coenzyme A (CoA). The plasmid-encoded, codon-optimized yhdH enzyme, introduced of into a DELTAacuI::kan mutant of Rhodobacter sphaeroides, complements the 3-hydroxypropionate-dependent growth of the mutant) [Escherichia coli]
Expression: up-regulated (the enzyme is upregulated in cell extracts of Rhodobacter sphaeroides grown with 3-hydroxypropionate compared to those grown with succinate as a sole carbon source) [Cereibacter sphaeroides]
Source tissue: anoxygenic phototroph Rhodobacter sphaeroides uses 3-hydroxypropionate as a sole carbon source for growth [Cereibacter sphaeroides]
Variants: construction of mutant DELTAacuI::kan. The introduction of codon-optimized genes SPO_1914 or yhdH into the DELTAacuI::kan mutant of Rhodobacter sphaeroides on plasmid pMA5-1 complements 3-hydroxypropionate-dependent growth of the mutant strain [Cereibacter sphaeroides]
Subunits: homodimer (2 * 37000, about, recombinant His10-tagged enzyme, SDS-PAGE) [Cereibacter sphaeroides, Ruegeria pomeroyi, Escherichia coli]
Molecular weight: 56000 Da (recombinant His10-tagged enzyme, gel filtration) [Escherichia coli]; 62000 Da (recombinant His10-tagged enzyme, gel filtration) [Ruegeria pomeroyi]; 64000 Da (recombinant His10-tagged enzyme, gel filtration) [Cereibacter sphaeroides]
pH optimum: 6-9 (broad optimum) [Cereibacter sphaeroides]; 7 (assay at) [Ruegeria pomeroyi, Escherichia coli]
Temperature optimum: 30 °C (assay at) [Cereibacter sphaeroides, Ruegeria pomeroyi, Escherichia coli]
Cloning: gene RSP_1434, recombinant expression of N-terminally His10-tagged enzyme in Escherichia coli strain Rosetta2 (DE3) [Cereibacter sphaeroides]; gene SPO_1914, recombinant expression of N-terminally His10-tagged enzyme in Escherichia coli strain Rosetta2 (DE3), recombinant expression in Rhodobacter sphaeroides mutant DELTAacuI::kan complements 3-hydroxypropionate-dependent growth of the mutant strain [Ruegeria pomeroyi]; gene yhdH, cloning and expression of N-terminally His10-tagged enzyme in Escherichia coli strain Rosetta2 (DE3), recombinant expression in Rhodobacter sphaeroides mutant DELTAacuI::kan complements 3-hydroxypropionate-dependent growth of the mutant strain [Escherichia coli]
Purification: recombinant His10-tagged enzyme 11fold from Escherichia coli strain Rosetta2 (DE3) by nickel affinity chromatography and gel filtration [Cereibacter sphaeroides]; recombinant His10-tagged enzyme 4fold from Escherichia coli strain Rosetta2 (DE3) by nickel affinity chromatography and gel filtration [Ruegeria pomeroyi]; recombinant His10-tagged enzyme 6fold from Escherichia coli strain Rosetta2 (DE3) by nickel affinity chromatography and gel filtration [Escherichia coli]
Names used: acrylyl-CoA reductase [Cereibacter sphaeroides, Ruegeria pomeroyi, Escherichia coli]; acrylyl-coenzyme A reductase [Cereibacter sphaeroides, Ruegeria pomeroyi, Escherichia coli]; AcuI [Cereibacter sphaeroides, Ruegeria pomeroyi, Escherichia coli]; NADPH-dependent acrylyl-CoA reductase [Cereibacter sphaeroides, Ruegeria pomeroyi, Escherichia coli]; RSP_1434 [Cereibacter sphaeroides]; SPO_1914 [Ruegeria pomeroyi]; yhdH [Escherichia coli]

Liu, Z.; Liu, T. Production of acrylic acid and propionic acid by constructing a portion of the 3-hydroxypropionate/4-hydroxybutyrate cycle from Metallosphaera sedula in Escherichia coli (2016), J. Ind. Microbiol. Biotechnol., 43, 1659-1670 .
Organisms: Metallosphaera sedula, Metallosphaera sedula DSM 5348
Protein: Msed_1426 (A4YGN2) [Metallosphaera sedula, Metallosphaera sedula DSM 5348]
Natural substrates and products: acrylyl-CoA + NADPH + H+ -> propanoyl-CoA + NADP+ [Metallosphaera sedula, Metallosphaera sedula DSM 5348]
Substrates and products: the purified proteins of malonyl-CoA reductase (MCR) and 3-hydroxypropionyl-CoA dehydratase (3HPCD) from Sulfolobus tokodaii, and the proteins of malonate semialdehyde reductase (MSR), 3-hydroxypropionyl-CoA synthetase (3HPCS), and acryloyl-CoA reductase (ACR) from Metallosphaera sedula are used to convert malonyl-CoA to propionyl-CoA in vitro. Malonyl-CoA is almost completely converted to propionyl-CoA even at 23°C, and no other acyl-CoA products are detected, indicating that this system is robust. The turnover rate of this pathway is 37/min at 37°C [Metallosphaera sedula, Metallosphaera sedula DSM 5348]
Cofactors: NADPH [Metallosphaera sedula]
Function: metabolism (the enzyme is part of the 3-hydroxypropionate/4-hydroxybutyrate autotrophic carbon dioxide assimilation cycle, pahway overview) [Metallosphaera sedula]
Variants: to construct an acrylic acid-producing pathway in Escherichia coli strain MG1655DELTArecADELTAendA(DE3)/pZL42, heterologous expression of malonyl-CoA reductase (MCR), malonate semialdehyde reductase (MSR), 3-hydroxypropionyl-CoA synthetase (3HPCS), and 3-hydroxypropionyl-CoA dehydratase (3HPCD) Metallosphaera sedula is accompanied by recombinant overexpression of succinyl-CoA synthetase (SCS) from Escherichia coli. The engineered strain produces 13.28 mg/l of acrylic acid. To construct a propionic acid-producing pathway, the same five genes are expressed, with the addition of Metallosphaera sedula acryloyl-CoA reductase (ACR). The engineered strain produces 1430 mg/l of propionic acid, detailed overview [Metallosphaera sedula]
Application: synthesis (successful reconstitution a portion of the 3-hydroxypropionate/4-hydroxybutyrate cycle from Metallosphaera sedula in Escherichia coli to produce acrylic acid and propionic acid, involving the acryloyl-CoA reductase (ACR), overview) [Metallosphaera sedula]
Names used: Acr [Metallosphaera sedula]; acryloyl-CoA reductase [Metallosphaera sedula]; Msed_1426 [Metallosphaera sedula]

Reisch, C.; Crabb, W.; Gifford, S.; Teng, Q.; Stoudemayer, M.; Moran, M.; Whitman, W. Metabolism of dimethylsulphoniopropionate by Ruegeria pomeroyi DSS-3 (2013), Mol. Microbiol., 89, 774-791 .
Organisms: Ruegeria pomeroyi
Protein: acuI (Q5LS56)
Natural substrates and products: acrylyl-CoA + NADPH + H+ -> propanoyl-CoA + NADP+
Substrates and products: the partially purified recombinant protein has activity of acryloyl-CoA reductase but not 3-hydroxypropionyl-CoA reductase. The 3-hydroxypropionyl-CoA reductase activity observed in cell extracts results from the coupling of the acryloyl-CoA hydratase with an acryloyl-CoA reductase activity
Cofactors: NADPH
Metals and ions: Zn2+ (zinc-dependent oxidoreductase)
Specific activity: 0.016 µmol/min/mg (enzyme activity in crude cell extract of D-glucose-grown cells, pH 7.5, temperature not specified in the publication); 0.195 µmol/min/mg (enzyme activity in crude cell extract of dimethylsulphoniopropionate-grown cells, pH 7.5, temperature not specified in the publication)
Function: malfunction (a SPO1914 mutant is unable to grow on acrylate as the sole carbon source, supporting its role in the dimethylsulphoniopropionate assimilation pathway); metabolism (Ruegeria pomeroyi DSS-3 possesses two general pathways for metabolism of dimethylsulphoniopropionate (DMSP), an osmolyte of algae and abundant carbon source for marine bacteria. In the DMSP cleavage pathway, acrylate is transformed into acryloyl-CoA by propionate-CoA ligase (SPO2934) and other unidentified acyl-CoA ligases. Acryloyl-CoA is then reduced to propionyl-CoA by AcuI or SPO1914. Acryloyl-CoA is also rapidly hydrated to 3-hydroxypropionyl-CoA by acryloyl-CoA hydratase (SPO0147))
Expression: up-regulated (the enzyme is induced 14fold in dimethylsulphoniopropionate-grown cells)
Source tissue: culture condition:D-glucose-grown cell (low enzyme activity); culture condition:dimethylsulphoniopropionate-grown cells (high enzyme activity)
Variants: construction of a gene SPO1914 disruption mutant by homologous recombination of suicide plasmids, the mutant is unable to grow on acrylate as the sole carbon source
pH optimum: 7.5 (assay at)
Cloning: gene SPO1914, the gene is adjacent to and predicted to be within the same transcriptional unit as dmdA, which encodes the enzyme for the first step of the demethylation pathway
Purification: native enzyme by anion exchange and hydrophobic interaction chromatography, ultrafiltration, hydroxyapatatite chromatography, and again ultrafiltration. The enzyme is separated from acryloyl-CoA hydratase
Names used: acrylyl-CoA reductase; AcuI; NADPH-dependent acryloyl-CoA reductase activity; SPO1914; SPO_1914